Kcnab2 (MGI:MGI:109239)
Organism: Mus musculus
Type: Gene Ontology causal activity model

Annotated activities:
- Kcnab2 acts causally upstream of or within hematopoietic progenitor cell differentiation [genetic interaction: PMID 24029230]
- Kcnab2 has protein binding; input Kcnab1; occurs in heart ventricle [physical interaction: PMID 15662035]
Other statements:
- Kcnab2 (located in axon (part of hippocampal neuron)) [direct assay: PMID 24211303]
- Kcnab2 (located in postsynaptic density (part of hippocampal neuron)) [direct assay: PMID 24211303]